Type II A antigen (cpd21542) in ModelSEED biochemistry

formula C59H102N3O32R, charge 0; SMILES *C(=O)N[C@@H](CO[C@@H]1O[C@H](CO)[C@@H](O[C@@H]2O[C@H](CO)[C@H](O)[C@H](O[C@@H]3O[C@H](CO)[C@@H](O[C@@H]4O[C@H](CO)[C@H](O)[C@H](O[C@H]5O[C@H](CO)[C@H](O)[C@H](O)[C@H]5NC(C)=O)[C@H]4O[C@@H]4O[C@@H](C)[C@@H](O)[C@@H](O)[C@@H]4O)[C@H](O)[C@H]3NC(C)=O)[C@H]2O)[C@H](O)[C@H]1O)[C@H](O)/C=C/CCCCCCCCCCCCC

Synonyms: (Gal)2 (GalNAc)1 (Glc)1 (GlcNAc)1 (LFuc)1 (Cer)1; GalNAcalpha1-3(Fucalpha1-2)Galbeta1-4GlcNAcbeta1-3Galbeta1-4Glcbeta1-1Cer; GalNAcalpha1->3(Fucalpha1->2)Galbeta1->4GlcNAcbeta1->3Galbeta1->4Glcbeta1->Cer; N-[(2S,3R,4E)-1-{[2-acetamido-2-deoxy-alpha-D-galactopyranosyl-(1->3)-[6-deoxy-alpha-L-galactopyranosyl-(1->2)]-beta-D-galactopyranosyl-(1->4)-2-acetamido-2-deoxy-beta-D-glucopyranosyl-(1->3)-beta-D-galactopyranosyl-(1->4)-beta-D-glucopyranosyl]oxy}-3-hydroxyoctadec-4-en-2-yl]acetamide; N-[(2S,3R,4E)-1-{[2-acetamido-2-deoxy-alpha-D-galactopyranosyl-(1->3)-[alpha-L-fucopyranosyl-(1->2)]-beta-D-galactopyranosyl-(1->4)-2-acetamido-2-deoxy-beta-D-glucopyranosyl-(1->3)-beta-D-galactopyranosyl-(1->4)-beta-D-glucopyranosyl]oxy}-3-hydroxyoctadec-4-en-2-yl]alkanamide; N-acetyl-alpha-D-galactosaminyl-(1->3)-[alpha-L-fucosyl-(1->2)]-beta-D-galactosyl-(1->4)-N-acetyl-beta-D-glucosaminyl-(1->3)-beta-D-galactosyl-(1->4)-beta-D-glucosyl-(1->1')-ceramide; N-acetyl-alpha-D-galactosaminyl-(1->3)-[alpha-L-fucosyl-(1->2)]-beta-D-galactosyl-(1->4)-N-acetyl-beta-D-glucosaminyl-(1->3)-beta-D-galactosyl-(1->4)-beta-D-glucosylceramide; Type IIA glycolipid

KEGG G00054; ChEBI 28471

Formed in:
- UDP-N-acetyl-D-galactosamine + IV2Fuc-nLc4Cer <=> UDP + Type II A antigen (rxn39640)
Consumed in:
- UDP-galactose + Type II A antigen <=> UDP + (Gal)3(GalNAc)1(Glc)1(GlcNAc)1(LFuc)1(Cer)1 (rxn39648)
- H2O + Type II A antigen <=> N-Acetyl-D-chondrosamine + IV2Fuc-nLc4Cer (rxn52576)